pyrazolone
Bos taurus, Comparative Toxicogenomics Database, MeSH C038362

Pyrazolone analog binds to protein:
- ALB (PMID 26341650)

Effects on cell and tissue processes:
- pyrazolone analog results in increased cell death, in Myocytes, Cardiac, Cell Line (PMID 26341650)
